# C1x-C2x:*-*:C1y+C1z-C2x+C1z; C1y-C2x:O1a-*:C1x+C2y-C2x+C2y
KEGG reaction class RC01670 (atom-type changes at the reaction centre, the different atoms and the matched atoms)

## Substrate-product pairs
  Urdamycinone F / Aquayamycin

## Reactions
  Urdamycinone F <=> Aquayamycin + H2O (R06665)

## Pathways
  Biosynthesis of type II polyketide products (rn01057)
  Biosynthesis of secondary metabolites (rn01110)
